Organism: Mus musculus

Receptors in cell-cell communication lists:
1. Grpr (Gastrin-releasing peptide receptor): listed by Baccin 2020, CellChatDB v2, CellTalkDB, ConnectomeDB2025, LIANA mouse consensus, NeuronChatDB, NicheNet v1, OmniPath ligrecextra, Skelly 2018; GPR signalling; secreted signaling; KEGG: mmu04080; Neuropeptide; inferred from the human pair; stimulation; secreted ligand; curators' verdict: not expressed; PMID 20641919, 19463875, 7838118, 10454496, 1720612, 17251915, 21729729, 36724251
2. Nmbr (Neuromedin-B receptor): listed by Baccin 2020, CellChatDB v2, CellTalkDB, ConnectomeDB2025, LIANA mouse consensus, NicheNet v1, OmniPath ligrecextra, Skelly 2018; [this ligand] signalling; secreted signaling; inferred from the human pair; secreted ligand; curators' verdict: not expressed; PMID 25209280, 29133874, 23096238, 10545285
3. Brs3 (Bombesin receptor subtype-3): listed by Baccin 2020, ConnectomeDB2025, LIANA mouse consensus, OmniPath ligrecextra, Skelly 2018; stimulation; secreted ligand; curators' verdict: not expressed; PMID 11112777, 30840614
4. Adra1a (Alpha-1A adrenergic receptor): listed by NicheNet v1; predicted
5. Adra1b (Alpha-1B adrenergic receptor): listed by NicheNet v1; predicted
6. Adra1d (Alpha-1D adrenergic receptor): listed by NicheNet v1; predicted
7. Agtr1a (Type-1 angiotensin II receptor A): listed by NicheNet v1; predicted
8. Avpr1a (Vasopressin V1a receptor): listed by NicheNet v1; predicted
9. Avpr1b (Vasopressin V1b receptor): listed by NicheNet v1; predicted
10. Bdkrb1 (B1 bradykinin receptor): listed by NicheNet v1; predicted
11. Bdkrb2 (B2 bradykinin receptor): listed by NicheNet v1; predicted
12. Casr (Extracellular calcium-sensing receptor): listed by NicheNet v1; predicted
13. Cckar (Cholecystokinin receptor type A): listed by NicheNet v1; predicted
14. Cckbr (Gastrin/cholecystokinin type B receptor): listed by NicheNet v1; predicted
15. Chrm1 (Muscarinic acetylcholine receptor M1): listed by NicheNet v1; predicted
16. Chrm3 (Muscarinic acetylcholine receptor M3): listed by NicheNet v1; predicted
17. Chrm5 (Muscarinic acetylcholine receptor M5): listed by NicheNet v1; predicted
18. Cysltr1 (Cysteinyl leukotriene receptor 1): listed by NicheNet v1; predicted
19. Cysltr2 (Cysteinyl leukotriene receptor 2): listed by NicheNet v1; predicted
20. Ednra (Endothelin-1 receptor): listed by NicheNet v1; predicted
21. Ednrb (Endothelin receptor type B): listed by NicheNet v1; predicted
22. F2r (Proteinase-activated receptor 1): listed by NicheNet v1; predicted
23. F2rl1 (Proteinase-activated receptor 2): listed by NicheNet v1; predicted
24. F2rl2 (Proteinase-activated receptor 3): listed by NicheNet v1; predicted
25. F2rl3 (Proteinase-activated receptor 4): listed by NicheNet v1; predicted
26. Fap (Prolyl endopeptidase FAP): listed by LIANA mouse consensus
27. Ffar1 (Free fatty acid receptor 1): listed by NicheNet v1; predicted
28. Ffar2 (Free fatty acid receptor 2): listed by NicheNet v1; predicted
29. Ffar3 (Free fatty acid receptor 3): listed by NicheNet v1; predicted
30. Fpr2 (Formyl peptide receptor 2): listed by NicheNet v1; predicted
31. Gcgr (Glucagon receptor): listed by NicheNet v1; predicted
32. Ghsr (Growth hormone secretagogue receptor type 1): listed by NicheNet v1; predicted
33. Gnrhr (Gonadotropin-releasing hormone receptor): listed by NicheNet v1; predicted
34. Gpr132 (Probable G protein-coupled receptor 132): listed by NicheNet v1; predicted
35. Gpr17 (Uracil nucleotide/cysteinyl leukotriene receptor): listed by NicheNet v1; predicted
36. Gpr4 (G protein-coupled receptor 4): listed by NicheNet v1; predicted
37. Gpr65 (G protein-coupled receptor 65): listed by NicheNet v1; predicted
38. Gpr68 (G protein-coupled receptor 68): listed by NicheNet v1; predicted
39. Gprc6a (G protein-coupled receptor family C group 6 member A): listed by NicheNet v1; predicted
40. Grm1 (Metabotropic glutamate receptor 1): listed by NicheNet v1; predicted
41. Grm5 (Metabotropic glutamate receptor 5): listed by NicheNet v1; predicted
42. Hcrtr1 (Orexin/Hypocretin receptor type 1): listed by NicheNet v1; predicted
43. Hcrtr2 (Orexin receptor type 2): listed by NicheNet v1; predicted
44. Hrh1 (Histamine H1 receptor): listed by NicheNet v1; predicted
45. Htr2a (5-hydroxytryptamine receptor 2A): listed by NicheNet v1; predicted
46. Htr2b (5-hydroxytryptamine receptor 2B): listed by NicheNet v1; predicted
47. Htr2c (5-hydroxytryptamine receptor 2C): listed by NicheNet v1; predicted
48. Kiss1r (KiSS-1 receptor): listed by NicheNet v1; predicted
49. Lpar1 (Lysophosphatidic acid receptor 1): listed by NicheNet v1; predicted
50. Lpar2 (Lysophosphatidic acid receptor 2): listed by NicheNet v1; predicted
51. Lpar3 (Lysophosphatidic acid receptor 3): listed by NicheNet v1; predicted
52. Lpar4 (Lysophosphatidic acid receptor 4): listed by NicheNet v1; predicted
53. Lpar5 (Lysophosphatidic acid receptor 5): listed by NicheNet v1; predicted
54. Lpar6 (Lysophosphatidic acid receptor 6): listed by NicheNet v1; predicted
55. Ltb4r1: listed by NicheNet v1; predicted
56. Ltb4r2 (Leukotriene B4 receptor 2): listed by NicheNet v1; predicted
57. Mchr1 (Melanin-concentrating hormone receptor 1): listed by NicheNet v1; predicted
58. Nmur1 (Neuromedin-U receptor 1): listed by NicheNet v1; predicted
59. Nmur2 (Neuromedin-U receptor 2): listed by NicheNet v1; predicted
60. Npffr1: listed by NicheNet v1; predicted
61. Npffr2 (Neuropeptide FF receptor 2): listed by NicheNet v1; predicted
62. Npsr1 (Neuropeptide S receptor): listed by NicheNet v1; predicted
63. Ntsr1 (Neurotensin receptor type 1): listed by NicheNet v1; predicted
64. Ntsr2 (Neurotensin receptor type 2): listed by NicheNet v1; predicted
65. Opn4 (Melanopsin): listed by NicheNet v1; predicted
66. Oxtr (Oxytocin receptor): listed by NicheNet v1; predicted
67. P2ry1 (P2Y purinoceptor 1): listed by NicheNet v1; predicted
68. P2ry10 (Putative P2Y purinoceptor 10): listed by NicheNet v1; predicted
69. P2ry2 (P2Y purinoceptor 2): listed by NicheNet v1; predicted
70. P2ry6 (P2Y purinoceptor 6): listed by NicheNet v1; predicted
71. Prokr1 (Prokineticin receptor 1): listed by NicheNet v1; predicted
72. Prokr2 (Prokineticin receptor 2): listed by NicheNet v1; predicted
73. Ptafr (Platelet-activating factor receptor): listed by NicheNet v1; predicted
74. Ptger1 (Prostaglandin E2 receptor EP1 subtype): listed by NicheNet v1; predicted
75. Ptgfr (Prostaglandin F2-alpha receptor): listed by NicheNet v1; predicted
76. Qrfpr (Pyroglutamylated RF-amide peptide receptor): listed by NicheNet v1; predicted
77. Tacr1 (Substance-P receptor): listed by NicheNet v1; predicted
78. Tacr2 (Substance-K receptor): listed by NicheNet v1; predicted
79. Tacr3 (Neuromedin-K receptor): listed by NicheNet v1; predicted
80. Tbxa2r (Thromboxane A2 receptor): listed by NicheNet v1; predicted
81. Trhr (Thyrotropin-releasing hormone receptor): listed by NicheNet v1; predicted
82. Uts2r (Urotensin-2 receptor): listed by NicheNet v1; predicted
83. Xcr1 (Chemokine XC receptor 1): listed by NicheNet v1; predicted

Ligand: Grp
Protein name: Gastrin-releasing peptide